Increase, Oxidative Stress leads to Altered Bone Cell Homeostasis
Key event relationship 2846, AOP-Wiki
Upstream event: Increase, Oxidative Stress
Downstream event: Altered Bone Cell Homeostasis

Taxa (evidence): human (low), mouse (high), rat (moderate)
Life stages: Adult (moderate), Juvenile (moderate)
Sex: Male (moderate), Female (low)

Part of:
- Deposition of energy leading to occurrence of bone loss (AOP 482)

Description:
The tight regulation of differentiation pathways leading to bone-forming osteoblasts (osteoblastogenesis) and bone-resorbing osteoclasts (osteoclastogenesis) is essential for the maintenance of osteogenic balance, i.e., the deposition and resorption of bone matrix. As such, perturbations by the overproduction of reactive oxygen species (ROS) during oxidative stress can have devastating effects on the delicate balance of bone cell (i.e., osteocyte, osteoclast, and osteoblast) differentiation and function.
Oxidative stress disrupts the homeostatic balance of osteoblastic bone deposition and osteoclastic bone resorption by altering the osteoblastogenic/osteoclastogenic differentiation pathways through the overproduction of ROS (Agidigbi and Kim, 2019; Tian et al., 2017). Briefly, ROS produced in pre-osteoblasts and pre-osteoclasts will affect the activities of different signaling molecules in the respective cell types. In osteoblasts, ROS naturally upregulate expression of the transcription factor forkhead box O (FoxO) which enhances cell antioxidant status. FoxO requires ß-catenin binding, which sequesters ß-catenin from the main osteoblast differentiation pathway, the Wnt/ß-catenin pathway, ultimately downregulating osteoblastogenesis and the expression of alkaline phosphatase (ALP) and osteocalcin (OCN) (Manolagas and Almeida, 2007; Tian et al., 2017). Further, ROS upregulate the receptor activator of nuclear factor kappa B ligand (RANK-L), which is the main regulator of osteoclastogenesis. By increasing RANK-L production, ROS inhibits osteoclast apoptosis and promotes osteoclastogenesis and the expression of tartrate-resistant acid phosphatase (TRAP), Cathepsin K (CTSK), and HCl (Tian et al., 2017).

Evidence collection:
The strategy for collating the evidence on radiation stressors to support the relationship is described in Kozbenko et al 2022. Briefly, a scoping review methodology was used to prioritize studies based on a population, exposure, outcome, endpoint statement.

Weight of evidence:
Overall weight of evidence: Moderate

Biological plausibility:
The biological rationale for connection of increased oxidative stress to altered bone cell homeostasis is well-supported by research. Tian et al. (2017) reviewed the influence of oxidative stress on osteoblasts and osteoclasts by the increased production of ROS and its resulting effect on bone resorption and deposition in the space environment. Several other papers evaluated the impact of oxidative stress on osteoclastogenesis and osteoblastogenesis and the crucial role of ROS in up and downregulation of bone resorption and deposition (Agidigbi and Kim, 2019; Bartell et al., 2014; Donaubauer, et al., 2020; Maeda et al., 2019; Manolagas et al., 2007; Tahimic and Globus, 2017).
Increased ROS production during oxidative stress plays crucial and opposing roles in osteoclast and osteoblast differentiation, activation and inhibition, respectively. Cells use FoxO transcription factors to defend against oxidative stress by upregulating production of antioxidant enzymes. In osteoblasts, FoxO-mediated transcription differs between mature osteoblasts and differentiating osteoblasts precursors (Almeida 2011). In mature osteoblasts FoxO directly regulates the transcription of genes involved in cell survival and proliferation (Almeida 2011). During differentiation of osteoblasts precursors FoxO requires binding of ß-catenin before translocating into the nucleus and regulating gene expression (Almeida 2011). ß-catenin is also a well-known component of the Wnt/ß-catenin signaling pathway which is essential to osteoblast differentiation. Thus, increased FoxO production under oxidative stress divert ß-catenin, directly downregulating osteoblast differentiation and deposition of bone matrix (Maeda et al., 2019; Manolagas et al., 2007; Tian et al., 2017).
The opposite effect was found in osteoclasts. Increased ROS production in osteoblasts enhances the production of RANK-L, a ligand for RANK, the main regulator of osteoclast differentiation. Upon RANK-RANK-L interaction, transcription and translation of osteoclast-specific genes involved in bone matrix resorption by nuclear factor of activated T cells 1 (NFATc1), the master transcription factor for osteoclastogenesis, occurs (Donaubauer et al., 2020; Tahimic and Globus, 2017; Tian et al., 2017). Further, RANK-RANKL interaction supresses FoxO transcription in osteoclasts feeding osteoclastogenesis (Bartell et al., 2014). Accumulation of H2O2, the most abundant form of ROS, is pivotal for osteoclastogenesis as it stimulates osteoclast progenitor proliferation and prolongs survival of mature osteoclasts; the enhanced production of RANK-L by ROS feeds into this by suppressing FoxO transcriptional activity, thereby preventing ROS-scavenging by antioxidant enzymes and creating a positive feedback loop for osteoclast stimulation (Bartell et al., 2014).

Empirical evidence:
Empirical data obtained for this KER moderately supports the link of increased oxidative stress resulting in altered bone cell homeostasis. Most of the evidence is derived from work in bone cells or rodent animal models studying multiple space-relevant radiation sources and microgravity, indicating a direct induction of oxidative stress in bone cells and increase resorption and decrease deposition of bone matrix in a dose-dependent manner (Diao et al., 2018; Huang et al., 2018; Huang et al., 2019; Kondo et al., 2009; Kook et al., 2015; Liu et al., 2018; Sun et al., 2013; Wang et al., 2016; Xin et al., 2015; Zhang et al., 2020).
Incidence concordance
Limited studies demonstrate that oxidative stress increases more than bone cell homeostasis is altered. A few studies demonstrate equal changes to both KEs following gamma irradiation in vitro (Huang et al., 2018; Xin et al., 2015; Zhang et al., 2020). In vivo, it was shown that rats subject to microgravity had 0.3- to 0.4-fold decreases in antioxidant enzyme activities and a 1.5-fold increase in malondialdehyde (MDA), while osteoclast markers increased a maximum of 1.3-fold (Diao et al., 2018).
Dose Concordance
Moderate evidence exists in the current literature for dose concordance between oxidative stress and altered bone cell homeostasis. Studies have shown that oxidative stress occurs at the same radiation doses as altered bone cell homeostasis (Huang et al., 2019; Huang et al., 2018; Kook et al., 2015; Liu et al., 2018; Wang et al., 2016; Zhang et al., 2020). Very few studies find oxidative stress at lower doses than altered bone cell homeostasis. Mice showed increased ROS at 1 Gy, while osteoclast numbers were only measured increased at 2 Gy (Kondo et al., 2010).
Moderate documentation are available documenting effects of microgravity on oxidative stress-induced changes in osteoblast/osteoclast activity. Mouse and rat models of microgravity, often simulated via hindlimb suspension, have shown significant increases in ROS production and down-regulation of the antioxidant defense system, resulting in decreased osteoblast activity and increased osteoclast activity (Diao et al., 2018; Sun et al., 2013; Xin et al., 2015). However, only limited data exists on dose-dependent effects of microgravity on oxidative stress response and altered bone cell homeostasis. A study by Almeida et al. (2007) showed a 25% decrease in osteoblast differentiation measured as Alkaline phosphatase (AP) activity, after a dose of 50 µM of H₂O₂ in Wnt3a-induced cells. A greater decrease (50%) in AP was observed after 100 µM of H₂O₂ in Wnt3a-induced cells compared to the control.
Time Concordance
A moderate amount of evidence in the current literature suggests a time response between oxidative stress and altered bone cell homeostasis in vivo and in vitro. Increased production of ROS in cells can be observed as early as 1-2 hours post-irradiation with a sustained response for several days; significant changes in osteoblast and osteoclast activity measures are generally observed later than this, often a few days post-irradiation (Huang et al., 2018; Kondo et al., 2010; Kook et al., 2015; Liu et al., 2018). Cao et al observed increased free radical production in the left distal femur from 1 to 4 weeks following 4 Gy irradiation in mice (Cao et al. 2011). In the same timeframe, decreased osteoblast numbers were observed in the distal femora following 4 Gy irradiation.
Essentiality
The strong relationship between increased oxidative stress and altered bone cell homeostasis is further verified by studies examining the use of antioxidants to inhibit oxidative stress in bone cells. Radiation studies with bone cells pre-treated with antioxidants such as N-acetyl cysteine, Amifostine (AMI), α-2-macroglobulin (α2M) and cerium (IV) oxide showed full reversals of the radiation effect on oxidative stress response and led to partial reversals on altered bone cell homeostasis (Huang et al., 2019; Kook et al., 2015; Liu et al., 2018; Wang et al., 2016; Zhang et al., 2020). One study showed that pre-treatment with curcumin, a strong antioxidant, of osteoblast/osteoclast cell models and rodent animal model undergoing microgravity exposure, resulted in a full reversal of both oxidative stress response and altered bone cell homeostasis (Xin et al., 2015). Another study showed that treatment of osteoblast/osteoclast cell models with hydrogen water simultaneously to microgravity exposure, inhibited microgravity-induced ROS formation and cell differentiation in osteoblastic cells while aggravated ROS production and differentiation/function was found in osteoclastic cells (Sun et al., 2013). The same study showed in a rodent animal model, alleviated microgravity-induced reduction of bone mass with hydrogen water in conjunction with improved bone formation and inhibited bone resorption. These data indicate that full removal of oxidative stress via treatment with antioxidants results in partial-to-full reversal of radiation- and microgravity-induced changes of osteoblast and osteoclast activity.

Uncertainties and inconsistencies:
- One study suggests X-ray radiation results in a dose-dependent increase in oxidative stress and bone resorption parameters only at doses above 2 Gy (Kook et al., 2015). This, however, is inconsistent with other studies performed at doses of 1-2 Gy, which indicate a significant effect of radiation on ROS production, TRAP expression, and ALP activity at lower doses (≤2 Gy) (Huang et al., 2018; Huang et al., 2019; Kondo et al., 2010; Zhang et al., 2020). Further research is needed to elucidate the effects of low doses, as well as the dose-dependent effect of increasing doses of ionizing radiation (IR).
- Another study's findings show that absorbic acid treatment to RAW 264.7 cells result in significant increase in oxidative stress (H202) production. This increase in H202 concentration resulted in a significant decrease in osteoclast formation (Le Nihouann et al., 2010) This is inconsistent with other studies which show that increased levels of endpoints related to oxidative stress result in increased amounts of osteoclast production.

Known modulating factors:
Modulating factor | Details | Effects on the KER | References
Drug | α2M | Treatment reversed the radiation-induced effects on ALP and SOD activity | Liu et al., 2018
Drug | N-acetyl cysteine | 2.5 and 5 mM reversed the effects of 8 Gy radiation on ROS levels and ALP activity | Kook et al., 2015
Drug | AMI | Treatment with 30 mg/kg reversed the radiation-induced effects on ROS levels, ALP activity and TRAP-5b levels | Huang et al., 2019; Zhang et al., 2020
Drug | CeO2 | Treatment with 100 nM lowered dihydroethidium (DHE) and H2O2 levels and partially restored Alizarin red optical density | Wang et al., 2016
Drug | Sema3a | Treatment with 50 ng/mL partially reduced ROS levels and reversed TRAP stain to below controls | Huang et al., 2018
Drug | Curcumin (antioxidant) | Fully reversed all oxidative stress and altered bone cell homeostasis | Xin et al., 2015
Drug | Hydrogen water | Reversed microgravity-induced effects on oxidative stress and altered bone cell homeostasis | Sun et al., 2013
Drug | Polyphenol S3 | Fully reversed microgravity-induced oxidative stress, osteoblastogenesis and osteoclastogenesis | Diao et al., 2018

Quantitative understanding:
The following are a few examples of quantitative understanding of the relationship. All reported findings are statistically significant at various alpha levels as listed in the original sources

Response-response relationship:
Dose/Incidence concordance
Reference | Experiment Description | Result
Huang et al., 2018 | In vitro. A single dose of 2 Gy 60Co gamma radiation by linear accelerator was administered to murine RAW264.7 osteoclast-like cells at a rate of 0.83 Gy/min. ROS production was measured to assess oxidative stress and TRAP staining was used to measure subsequent osteoclastogenic changes. | 2-fold increase in ROS production accompanied by a ~2-fold increase in the number of TRAP-positive cells in cells exposed to 2 Gy 60Co gamma radiation relative to controls.
Huang et al., 2019 | Ex vivo. A single dose of 2 Gy 60Co gamma radiation was administered to bone marrow stromal stem cells of Sprague-Dawley rats at a rate of 0.83 Gy/min. ROS production was measured to assess oxidative stress and ALP activity was measured to determine subsequent imbalances in osteoblastogenesis. | ~2-fold increase in ROS production with a 0.33-fold decrease in ALP activity in cells exposed to 2 Gy 60Co gamma rays relative to unirradiated controls.
Zhang et al., 2020 | In vitro. RAW264.7 cells were irradiated with 2 Gy of 60Co gamma radiation at a rate of 0.83 Gy/min was administered. ROS production was measured to assess oxidative stress and TRAP staining was used to measure subsequent changes to osteoclastogenesis. | 2-fold increase in ROS production in RAW264.7 cells and a 2-fold increase in the number of TRAP-positive osteoclasts when exposed to 2 Gy gamma radiation.
Kondo et al., 2010 | In vivo. Male C57BL/6J mice at 17 weeks of age were hindlimb unloaded or normally loaded, 4 days later they were exposed to 1 or 2 Gy of 137Cs or sham irradiated. Oxidative stress markers including, ROS production, MDA, and 4-hydroxynonenal (4-HNE) were measured along with tibial osteoclast surface. | In normally loaded mice, there was a ~1.3-fold increase in ROS at 1 Gy by day 3 and a ~1.2-fold increase in ROS at 2 Gy by day 10. There was a 2-fold increase in MDA and 4-HNE under exposure to either 1 or 2 Gy gamma radiation relative to control in normally loaded models by day 10. There was a 46%, 47% and 64% increase in tibiae osteoclast surface as a result of 2 Gy irradiation, hindlimb unloading and the combination of irradiation and hindlimb unloading, respectively.
Kook et al., 2015 | In vitro. MC3T3-E1 cells were exposed to various doses of X-ray irradiation (0–8 Gy) at a rate of 1.5 Gy/min. Levels of ROS, superoxide dismutase (SOD), and glutathione (GSH) were measured to assess oxidative stress and ALP activity was measured to assess subsequent changes in osteoblastogenesis. | Roughly linear dose-dependent increase from 0-8 Gy (significant increases at 4 and 8 Gy) in intracellular ROS accumulation up to 1.39-fold of the control at 8 Gy. Dose dependent decrease from 2-8 Gy (significant decreases at 4 Gy and 8 Gy) in SOD and GSH activity to half at 8 Gy. Following 8 Gy of IR, OCN mRNA expression decreased 48% compared to the non-irradiated control. Irradiation at 4 Gy showed similar decrease in OCN mRNA expression. Mouse bone marrow stromal cell ALP activity saw a significant, 0.62-fold decrease following 8 Gy irradiation.
Liu et al., 2018 | In vitro. Human bone marrow-derived mesenchymal cells (hBMMSCs) were irradiated with X-rays at a dose of 2, 4, 8 and 12 Gy and a dose rate of 1.24 Gy/min. SOD levels were measured to assess oxidative stress. ALP activity, calcium deposition and hBMMSCs proliferation were determined. | Following irradiation at 8 Gy, there was a ~0.5-fold decrease in osteoblast SOD activity. There was a dose-dependent decrease in hBMMSC proliferation following irradiation with 2, 4, 8, and 12 Gy, compared to the non-irradiated control. Changes in cell proliferation became significant at doses ≥8 Gy, with a maximum decrease of ~0.60-fold at 1 week-post irradiation with 12 Gy. 8 Gy of IR resulted in a 0.46 decrease in both ALP activity and calcium deposition compared to non-irradiated controls.
Wang et al., 2016 | In vitro. MC3T3-E1 cells were exposed to X-ray irradiation at a dose of 6 Gy. Levels of ROS and H2O2 were measured along with ALP activity and calcium deposition. | 1.5-fold increase in H2O2 accumulation and 1.75-fold increase in ROS staining intensity under 6 Gy X-rays. Measured at 1-week post-irradiation, following 6 Gy of IR, there was a 0.54-fold decrease in ALP activity compared to the non-irradiated controls. Measured at 3 weeks post-irradiation, Alizarin Red staining revealed a ~0.1-fold decrease in calcium deposition following exposure to 6 Gy of IR.
Xin et al., 2015 | In vivo and in vitro. Sprague-Dawley rats (8 weeks old) were hindlimb suspended and after six weeks, oxidative stress markers and altered bone cell homeostasis were measured. MC3T3-E1 cells and RAW264.7 cells were exposed to modeled microgravity in the NASA rotating wall vessel bioreactor (RWVB). Intracellular ROS and ALP and TRAP levels were measured. | Rat femur MDA increased by ~1.4-fold. Rat femurs showed a ~2.5-fold increase in TRAP mRNA and a ~0.5-decrease in OCN mRNA. MC3T3-E1 cells found a ~1.3-fold increase in ROS formation and a ~0.75-fold decrease in ALP activity. RAW264.7 found a 2-fold increase in intracellular ROS and a 2-fold increase in TRAP positive osteoclasts.
Sun et al., 2013 | In vivo and in vitro. Male Sprague–Dawley rats were subjected to hindlimb suspension for 6 weeks. RAW264.7 and MC3T3-E1 cells were exposed to modeled microgravity by RWVB (0.01xg). Femoral peroxynitrite (OONO-), MDA, and intracellular ROS were measured to assess oxidative stress and deoxypyridinoline (DPy), ALP levels, and TRAP-positive cells were subsequently measured to assess bone cell function. | Rats exposed to microgravity via unloading of hindlimbs showed a 2.5-fold increase in femoral peroxynitrite (OONO-) and a 1.3-fold increase in femoral MDA. This was accompanied by a roughly 1.8-fold increase in DPy excretion (biomarker of bone resorption) and 0.4-fold decrease in femoral ALP expression. Exposure to modeled microgravity in MC3T3-E1 (osteoblast cell line) led to a ~1.4-fold increase in intracellular ROS and a 0.75-fold decrease in osteoblast ALP activity. RAW264.7 (preosteoclast cell line) found a ~2-fold increase in ROS and a ~5-fold increase in TRAP mRNA expression.
Diao et al., 2018 | In vivo. 50 Male Sprague-Dawley rats (6 weeks) were hindlimb suspended for 72 hours. SOD, catalase (CAT), and MDA were measured to assess oxidative stress and TRAP-5b, OCN and N-terminal type 1 collagen telopeptide (NTX) were measured to assess subsequent bone cell function. | Rats under hindlimb suspension showed a ~0.4-fold decrease in SOD, ~0.3-fold decrease in CAT activity, and a ~1.5-fold increase in MDA relative to unloaded controls in rat femur. This was accompanied by ~1.14-fold increase in serum TRAP-5b and ~1.3-fold increase in NTX. Relative mRNA OCN levels and mRNA collagen I alpha 1 in rat femur decreased significantly.
Almeida et al., 2007 | In vitro. C2C12 cells were pre-treated with vehicle or with H2O2 (oxidative stress environment), and maintained for 24 h with or without Wnt3a (50 ng/ml). Osteoblast differentiation was measured as Alkaline phosphatase (AP) activity. | A 25% decrease in AP was observed after a dose of 50 µM of H₂O₂ in Wnt3a-induced cells compared to the control. A decrease of more than 50% was observed after 100 µM of H₂O₂ in Wnt3a-induced cells compared to the control.

Time scale:
Time concordance
Reference | Experiment Description | Result
Huang et al., 2018 | In vitro. A single dose of 2Gy 60Co gamma radiation was administered to murine RAW264.7 osteoclast-like cells at a rate of 0.83 Gy/min. ROS production was measured to assess oxidative stress and TRAP staining was used to measure subsequent changes in osteoclastogenesis. | 2-fold increase in ROS production after 2h accompanied by a ~2-fold increase in the number of TRAP-positive cells after 7 days in cells exposed to 2 Gy gamma radiation relative to controls.
Kondo et al., 2010 | In vivo. Male C57BL/6J at 17 weeks of age were hindlimb unloaded or normally loaded, 4 days later they were exposed to 1 or 2 Gy of 137Cs or sham irradiated. Oxidative stress markers including, ROS production, MDA, and 4-HNE were measured along with tibial osteoclast surface. | In normally loaded mice, at day 3, ROS in the 1 Gy group increased significantly. By day 10, however, ROS in the 1 Gy group had dropped relative to day 3, while ROS in the 2 Gy group reached significant levels compared to the control. Also, by day 10, MDA and 4-HNE increased ~2-fold in normally loaded mice. This was accompanied by a 46% increase in tibiae osteoclast surface due to irradiation at day 3.
Kook et al., 2015 | In vitro. MC3T3-E1 cells were exposed to various doses of X-ray radiation (0–8 Gy) at a rate of 1.5 Gy/min. Levels of ROS, SOD, and GSH were measured to assess oxidative stress and ALP activity was measured to assess subsequent changes in osteoblastogenesis. | Roughly linear dose-dependent increase (after 2 Gy X-ray radiation) in intracellular ROS accumulation up to 1.39-fold of the control at 8 Gy after 1 day. Dose dependent decrease (after 2 Gy) in SOD and GSH activity to half at 8 Gy after 1 day. Markers for altered bone cell homeostasis were measured at 7 days post-irradiation. Following 8 Gy of IR, OCN mRNA expression decreased 48% compared to the non-irradiated control. Irradiation at 4 Gy showed similar decrease in OCN mRNA expression. Mouse bone marrow stromal cell ALP activity saw a significant, 0.62-fold decrease following 8 Gy irradiation.
Liu et al., 2018 | In vitro. hBMMSCs were irradiated with X-rays at dose of 2, 4, 8 and 12 Gy, and a dose rate of 1.24 Gy/min. SOD levels were measured to assess oxidative stress. ALP activity, calcium deposition and hBMMSCs proliferation were determined. | 0.5-fold decrease in osteoblast SOD activity after 1 day with 0.46-fold decrease in ALP activity after 1 week.
Cao et al., 2011 | In vivo. C57BL/6J (wild type) mice were irradiated with a 13 mA beam current, at a total dose of 20 Gy, and a dose rate of 4 Gy per minute/min. Free radical levels were measured to assess oxidative stress using thiobarbituric acid reactive substances (TBARS) assay. Osteoblast numbers were measured in the distal femora as number of osteoblasts per bone perimeter using the CFU-Ob assay. | Free radical levels were increased threefold at 1 week post irradiation and remained increased at 4 weeks in the distal femora. Osteoblast numbers were decreased in the distal femora at both 1 week and 4 weeks following irradiation.

Feedback loops:
Not Identified

Taxonomic applicability:
The evidence for the taxonomic applicability to humans is low as majority of the evidence is from in vitro human-derived cells. The relationship is supported by mice and rat models using male and female animals. The relationship is plausible at any life stage. However, most studies have used adolescent and adult animal models

References:
Agidigbi, T. S., C. Kim. (2019), “Reactive Oxygen Species in Osteoclast Differentiation and Possible Pharmaceutical Targets of ROS-Mediated Osteoclast Diseases.” International journal of molecular sciences, Vol. 20/14, Multidisciplinary Digital Publishing Institute, https://doi.org/10.3390/ijms20143576
Almeida, M. et al. (2007), “Oxidative stress antagonizes Wnt signaling in osteoblast precursors by diverting beta-catenin from T cell factor- to forkhead box O-mediated transcription”, The Journal of biological chemistry, Vol. 282/37, 27298–27305. https://doi.org/10.1074/jbc.M702811200
Almeida, M. (2011), “Unraveling the role of FoxOs in bone--insights from mouse models.” Bone vol. 49,3: 319-27. https://doi.org/10.1016/j.bone.2011.05.023
Bartell, S. M. et al. (2014), "FoxO proteins restrain osteoclastogenesis and bone resorption by attenuating H2O2 accumulation", Nature Communications, Vol. 5/1, Nature, https://doi.org/10.1038/ncomms4773https://doi.org/10.1038/ncomms4773.
Cao, X. et al (2011). Irradiation induces bone injury by damaging bone marrow microenvironment for stem cells. Proceedings of the National Academy of Sciences of the United States of America, 108(4), 1609–1614. https://doi.org/10.1073/pnas.1015350108
Diao, Y. et al. (2018), "Polyphenols (S3) Isolated from Cone Scales of Pinus koraiensis Alleviate Decreased Bone Formation in Rat under Simulated Microgravity", Scientific Reports, Vol. 8/1, Nature https://doi.org/10.1038/s41598-018-30992-8.
Donaubauer, A.-J. et al. (2020), "The Influence of Radiation on Bone and Bone Cells—Differential Effects on Osteoclasts and Osteoblasts", International Journal of Molecular Sciences, Vol. 21/17, MDPI, Basel, https://doi.org/10.3390/ijms21176377.
Huang, B. et al. (2019), "Amifostine suppresses the side effects of radiation on BMSCs by promoting cell proliferation and reducing ROS production", Stem Cells International, Vol. 2019, Hindawi, https://doi.org/10.1155/2019/8749090.
Huang, B. et al. (2018), "Sema3a inhibits the differentiation of raw264.7 cells to osteoclasts under 2gy radiation by reducing inflammation", PLoS ONE, Vol. 13/7, PLOS, San Francisco, https://doi.org/10.1371/journal.pone.0200000.
Kondo, H. et al. (2010), "Oxidative stress and gamma radiation-induced cancellous bone loss with musculoskeletal disuse", Journal of Applied Physiology, Vol. 108/1, American Physiological Society, https://doi.org/10.1152/japplphysiol.00294.2009.
Kook, S. H. et al. (2015), "Irradiation inhibits the maturation and mineralization of osteoblasts via the activation of Nrf2/HO-1 pathway", Molecular and Cellular Biochemistry, Vol. 410/1–2, Nature, https://doi.org/10.1007/s11010-015-2559-z.
Le Nihouannen et al. (2010) “Ascorbic acid accelerates osteoclast formation and death”Bone,Vol5, https://doi.org/10.1016/j.bone.2009.11.021.
Liu, Y. et al. (2018), "Protective Effects of α‑2‑Macroglobulin on Human Bone Marrow Mesenchymal Stem Cells in Radiation Injury", Molecular Medicine Reports, Vol. 18/5, Spanditos Publications, https://doi.org/10.3892/mmr.2018.9449.
Maeda, K. et al. (2019), "The Regulation of Bone Metabolism and Disorders by Wnt Signaling", International Journal of Molecular Sciences, Vol. 20/22, MDPI, Basel, https://doi.org/10.3390/ijms20225525.
Manolagas, S. C. and M. Almeida. (2007), "Gone with the Wnts: β-Catenin, T-Cell Factor, Forkhead Box O, and Oxidative Stress in Age-Dependent Diseases of Bone, Lipid, and Glucose Metabolism”, Molecular Endocrinology, Vol. 21/11, Oxford University Press, Oxford, https://doi.org/10.1210/me.2007-0259.
Sun, Y. et al. (2013), "Treatment of hydrogen molecule abates oxidative stress and alleviates bone loss induced by modeled microgravity in rats", Osteoporosis International, Vol. 24/3, Nature, https://doi.org/10.1007/s00198-012-2028-4.
Tahimic, C. G. T. and R. K. Globus. (2017), "Redox signaling and its impact on skeletal and vascular responses to spaceflight", International Journal of Molecular Sciences, Vol. 18/10, MDPI, Basel, https://doi.org/10.3390/ijms18102153.
Tian, Y. et al. (2017), "The impact of oxidative stress on the bone system in response to the space special environment", International Journal of Molecular Sciences, Vol. 18/10, MDPI, Basel, https://doi.org/10.3390/ijms18102132.
Wang, C. et al. (2016), "Protective effects of cerium oxide nanoparticles on MC3T3-E1 osteoblastic cells exposed to X-ray irradiation", Cellular Physiology and Biochemistry, Vol. 38/4, Karger, Basel, https://doi.org/10.1159/000443092.
Xin, M. et al. (2015), "Attenuation of hind-limb suspension-induced bone loss by curcumin is associated with reduced oxidative stress and increased vitamin D receptor expression", Osteoporosis International, Vol. 26/11, Nature, https://doi.org/10.1007/s00198-015-3153-7.
Zhang, L. et al. (2020), "Amifostine inhibited the differentiation of RAW264.7 cells into osteoclasts by reducing the production of ROS under 2 Gy radiation", Journal of Cellular Biochemistry, Vol. 121/1, Wiley, https://doi.org/10.1002/jcb.29247.